Pathway figure: Substance P in Polymicrobial Sepsis: Molecular Fingerprint of Lung Injury in Preprotachykinin-A−/− Mice
Paper: Substance P in Polymicrobial Sepsis: Molecular Fingerprint of Lung Injury in Preprotachykinin-A−/− Mice. Akhil Hegde, et al. Mol Med. 2010 May-Jun;16(5-6):188-198. PMC2864813
Automatic matches of the figure's words to Homo sapiens gene names (unchecked): CCR1, FPR1, TLR3, PTPN11, TLR10, CXCL3, CD1A, TLR5, MT1A, C5AR1, CCL13, PLAU, MMP9, TLR4, S100A8, TLR8, IL1RN, S100A9, LCN2, TLR2, TLR6, TLR9, TLR1, MMP8, IL1B, CXCL2, TLR7, SAA2, SOCS3

Caption: Proposed biological network of differentially expressed genes in sepsis. By use of PathwayStudio, a pathway network was built for microarray data based on previously reported interactions in the literature. The links and nodes represent literature-based findings. Some of the prominent, differentially expressed genes shared in inflammatory and immune response in sepsis were used to create the network. (A), Wild-type septic mice. (B), PPTA−/− septic mice. + depicts positive regulation/expression; line ending with | depicts negative regulation/expression. Up- and downregulated genes are indicated in red and green, respectively. IL1RN, interleukin-1 receptor antagonist; S100A9, S100 calcium binding protein A9 (calgranulin B); CAMP, cathelicidin antimicrobial peptide; GRO2, growth-related oncogene 2 (CXCL2); GRO3, growth-related oncogene 3 (CXCL3); PGLYRP, peptidoglycan recognition protein; TLR, toll-like receptor; LBP, lipopolysaccharide-binding protein; HSP1A, heat shock protein 1A.
